Data on one enzyme class from the literature (BRENDA)

Brunner, N.A.; Siebers, B.; Hensel R. Role of two different glyceraldehyde-3-phosphate dehydrogenases in controlling the reversible Embden-Meyerhof-Parnas pathway in Thermoproteus tenax: regulation on protein and transcript level (2001), Extremophiles, 5, 101-109.
Organisms: Thermoproteus tenax
Natural substrates and products: D-glyceraldehyde 3-phosphate + NAD+ + H2O => 3-phospho-D-glycerate + NADH + 2 H+ (the enzyme is part of the modified EmbdenÂMeyerhofÂParnas pathway, the main route for carbohydrate metabolism in Thermoproteus tenax)
Substrates and products: D-glyceraldehyde 3-phosphate + NAD+ + H2O => 3-phospho-D-glycerate + NADH + 2 H+
KM: 0.02 mM for D-glyceraldehyde 3-phosphate (pH 7.0, 70°C); 0.02 mM for D-glyceraldehyde 3-phosphate (pH 7.0, 45°C); 1 mM for NAD+ (pH 7.0, 45°C); 3.1 mM for NAD+ (pH 7.0, 70°C)
Function: metabolism (the enzyme is part of the modified EmbdenÂMeyerhofÂParnas pathway, the main route for carbohydrate metabolism in Thermoproteus tenax)
Source tissue: culture condition:autotrophically-grown cell (specific activity of remains constant in autotrophically and heterotrophically grown cells); culture condition:heterotrophically-grown cell (specific activity of remains constant in autotrophically and heterotrophically grown cells)

Brunner, N.A.; Brinkmann, H.; Siebers, B., Hensel, R. NAD+-dependent glyceraldehyde-3-phosphate dehydrogenase from Thermoproteus tenax. The first identified archaeal member of the aldehyde dehydrogenase superfamily is a glycolytic enzyme with unusual regulatory properties (1998), J. Biol. Chem., 273, 6149-6156.
Organisms: Thermoproteus tenax
Natural substrates and products: D-glyceraldehyde 3-phosphate + NAD+ + H2O => 3-phospho-D-glycerate + NADH + 2 H+ (part of the modified Emden-Meyerhof-Parnas pathway in Thermoproteus tenax)
Substrates and products: D-glyceraldehyde 3-phosphate + NAD+ + H2O => 3-phospho-D-glycerate + NADH + 2 H+
Cofactors: NAD+ (NADP(H), NADH, and ATP reduce the affinity for the cosubstrate, AMP, ADP, D-glucose 1-phosphate, and D-fructose 6-phosphate increase the affinity for NAD+. Additionally, most of the effectors investigated induce cooperativity of NAD+ binding. NADP+ cannot replace NAD+)
Metals and ions: Mg2+ does not affect the enzymatic properties
Activators (+): ADP; AMP; D-Fructose 1-phosphate; D-fructose 6-phosphate; D-glucose 1-phosphate; D-glucose 6-phosphate; D-ribose 5-phosphate
Inhibitors (-): ATP; L-Glyceraldehyde 3-phosphate (strong competitive inhibitor with respect to D-glyceraldehyde 3-phosphate); NADH; NADP+; NADPH
Ki: 0.13 mM for L-Glyceraldehyde 3-phosphate (pH 7.0, 70°C)
KM: for D-glyceraldehyde 3-phosphate (the saturation with D-glyceraldehyde 3-phosphate follows classical Michaelis-Menten kinetics, showing half-maximal saturation at 50 mM. A definite Km for the free aldehyde, the presumed substrate of the enzyme, cannot be given because the portion of the free aldehyde in aqueous solution could not be determined at 70 °C); 3.1 mM for NAD+ (pH 7.0, 70°C, recombinant enzyme); 3.3 mM for NAD+ (pH 7.0, 70°C, enzyme isolated from Thermoproteus tenax)
Subunits: x * 55000, calculated from sequence
Molecular weight: 55000 Da (x * 55000, calculated from sequence); 220000 Da
pH optimum: 7 (assay at)
Temperature optimum: 70 °C (assay at)
Thermal stability: 100 °C (100 min, recombinant enzyme loses 90% of its activity, the enzyme isolated from Thermoproteus tenax loses 70% of its activity)
Cloning: expression in Escherichia coli

Lorentzen, E.; Hensel, R.; Knura, T.; Ahmed, H.; Pohl, E.; J. Mol. Biol. 341, 815-828 (2004) Structural basis of allosteric regulation and substrate specificity of the non-phosphorylating glyceraldehyde 3-phosphate dehydrogenase from Thermoproteus tenax
Organisms: Thermoproteus tenax
Natural substrates and products: D-glyceraldehyde 3-phosphate + NAD(P)+ + H2O => 3-phospho-D-glycerate + NAD(P)H + 2 H+ (the enzyme is part of the modified glycolytic pathway of Thermoproteus tenax. In the classical EmbdenÂMeyerhofÂParnas glycolysis, as found in Eucarya and Bacteria, the oxidation of D-glyceraldehyde 3-phosphate is coupled to phosphorylation to yield 1,3-diphosphoglycerate, which in turn is utilized by phosphoglycerate kinase giving 3-phosphoglycerate and ATP. These steps are reversible and non-regulated in the common EmbdenÂMeyerhofÂParnas pathway. In contrast, the direct and irreversible oxidation of D-glyceraldehyde 3-phosphate to 3-phospho-D-glycerate without production of ATP is catalysed either by non-phosphorylating glyceraldehyde-3-phosphate dehydrogenase or by glyceraldehyde-3-phosphate ferredoxin oxidoreductase (EC 1.2.7.6). The non-phosphorylating glyceraldehyde-3-phosphate dehydrogenase/glyceraldehyde-3-phosphate ferredoxin oxidoreductase substitution in the catabolic EmbdenÂMeyerhofÂParnas pathway avoids the production of the highly thermolabile compound 1,3-diphosphoglycerate and could minimize the pools of the thermolabile intermediates D-glyceraldehyde 3-phosphate and dihydroxyacetonphosphate by driving the carbon flow down the pathway and thus reducing the velocity of their heat destruction)
Substrates and products: D-glyceraldehyde 3-phosphate + NAD+ + H2O => 3-phospho-D-glycerate + NADH + 2 H+ (the enzyme is able to utilize NAD+ and NADP+ as cofactor. Without activator Vmax of the NADP-dependent reaction is 40% compared to the NAD+-dependent reaction. In presence of activators (D-glucose 1-phosphate, D-fructose 6-phosphate, AMP and ADP) Vmax of the NADP+-dependent reaction increases by a factor of 3); D-glyceraldehyde 3-phosphate + NADP+ + H2O => 3-phospho-D-glycerate + NADPH + 2 H+ (the enzyme is able to utilize NAD+ and NADP+ as cofactor. Without activator Vmax of the NADP-dependent reaction is 40% compared to the NAD+-dependent reaction. In presence of activators (D-glucose 1-phosphate, D-fructose 6-phosphate, AMP and ADP) Vmax of the NADP+-dependent reaction increases by a factor of 3)
Cofactors: NAD+ (the enzyme is able to utilize NAD+ and NADP+ as cofactor. Without activator Vmax of the NADP-dependent reaction is 40% compared to the NAD+-dependent reaction. In presence of activators (D-glucose 1-phosphate, D-fructose 6-phosphate, AMP and ADP) Vmax of the NADP+-dependent reaction increases by a factor of 3); NADP+ (the enzyme is able to utilize NAD+ and NADP+ as cofactor. Without activator Vmax of the NADP-dependent reaction is 40% compared to the NAD+-dependent reaction. In presence of activators (D-glucose 1-phosphate, D-fructose 6-phosphate, AMP and ADP) Vmax of the NADP+-dependent reaction increases by a factor of 3)
Activators (+): ADP (in contrast to other members of the ALDH superfamily, the enzyme from Thermoproteus tenax is regulated by a number of intermediates and metabolites. In the NAD+-dependent oxidation of D-glyceraldehyde 3-phosphate, D-glucose 1-phosphate, D-fructose 6-phosphate, AMP and ADP increase the affinity for the cosubstrate. In the NADP+-dependent reaction the presence of activators increases Vmax by a factor of 3. The crystal structure of the enzyme with the activating molecules reveal a common regulatory site able to accommodate the different activators); AMP (in contrast to other members of the ALDH superfamily, the enzyme from Thermoproteus tenax is regulated by a number of intermediates and metabolites. In the NAD+-dependent oxidation of D-glyceraldehyde 3-phosphate, D-glucose 1-phosphate, D-fructose 6-phosphate, AMP and ADP increase the affinity for the cosubstrate. In the NADP+-dependent reaction the presence of activators increases Vmax by a factor of 3. The crystal structure of the enzyme with the activating molecules reveal a common regulatory site able to accommodate the different activators); D-fructose 6-phosphate (in contrast to other members of the ALDH superfamily, the enzyme from Thermoproteus tenax is regulated by a number of intermediates and metabolites. In the NAD+-dependent oxidation of D-glyceraldehyde 3-phosphate, D-glucose 1-phosphate, D-fructose 6-phosphate, AMP and ADP increase the affinity for the cosubstrate. In the NADP+-dependent reaction the presence of activators increases Vmax by a factor of 3. The crystal structure of the enzyme with the activating molecules reveal a common regulatory site able to accommodate the different activators); D-glucose 1-phosphate (in contrast to other members of the ALDH superfamily, the enzyme from Thermoproteus tenax is regulated by a number of intermediates and metabolites. In the NAD+-dependent oxidation of D-glyceraldehyde 3-phosphate, D-glucose 1-phosphate, D-fructose 6-phosphate, AMP and ADP increase the affinity for the cosubstrate. In the NADP+-dependent reaction the presence of activators increases Vmax by a factor of 3. The crystal structure of the enzyme with the activating molecules reveal a common regulatory site able to accommodate the different activators)
Inhibitors (-): in contrast to other members of the ALDH superfamily, the enzyme from Thermoproteus tenax is regulated by a number of intermediates and metabolites. In the NAD+-dependent oxidation of D-glyceraldehyde 3-phosphate, ATP, NADP, NADPH and NADH decrease the affinity for the cosubstrate leaving, however, the catalytic rate virtually unaltered
Function: metabolism (the enzyme is part of the modified glycolytic pathway of Thermoproteus tenax. In the classical EmbdenÂMeyerhofÂParnas glycolysis, as found in Eucarya and Bacteria, the oxidation of D-glyceraldehyde 3-phosphate is coupled to phosphorylation to yield 1,3-diphosphoglycerate, which in turn is utilized by phosphoglycerate kinase giving 3-phosphoglycerate and ATP. These steps are reversible and non-regulated in the common EmbdenÂMeyerhofÂParnas pathway. In contrast, the direct and irreversible oxidation of D-glyceraldehyde 3-phosphate to 3-phospho-D-glycerate without production of ATP is catalysed either by non-phosphorylating glyceraldehyde-3-phosphate dehydrogenase or by glyceraldehyde-3-phosphate ferredoxin oxidoreductase (EC 1.2.1.59). The non-phosphorylating glyceraldehyde-3-phosphate dehydrogenase/glyceraldehyde-3-phosphate ferredoxin oxidoreductase substitution in the catabolic EmbdenÂMeyerhofÂParnas pathway avoids the production of the highly thermolabile compound 1,3-diphosphoglycerate and could minimize the pools of the thermolabile intermediates D-glyceraldehyde 3-phosphate and dihydroxyacetonphosphate by driving the carbon flow down the pathway and thus reducing the velocity of their heat destruction)
pH optimum: 7 (assay at)
Temperature optimum: 70 °C (assay at)
Crystal structure: hanging-drop vapour-diffusion method, crystal structure of the enzyme in complex with the substrate D-glyceraldehyde 3-phosphate at 2.3 A resolution, crystal structure of the enzyme in complex with NAD+ at 2.2 A resolution, co-crystal structures with the activating molecules glucose 1-phosphate, fructose 6-phosphate, AMP and ADP determined at resolutions ranging from 2.3 A to 2.6 A
Cloning: expression in Escherichia coli

Enzyme: EC 1.2.1.90: glyceraldehyde-3-phosphate dehydrogenase [NAD(P)+].
Synonyms: GAPN, NAD+-dependent glyceraldehyde-3-phosphate dehydrogenase, NAD+-dependent non-phosphorylating glyceraldehyde-3-phosphate dehydrogenase, non-phosphorylating glyceraldehyde-3-phosphate dehydrogenase, nonphosphorylating NAD+-dependent GAPN
BRENDA pathways: Entner Doudoroff pathway; glycolysis
KEGG pathways: Glycolysis / Gluconeogenesis; Microbial metabolism in diverse environments; Pentose phosphate pathway
MetaCyc pathways: Entner-Doudoroff pathway III (semi-phosphorylative); glycolysis IV
Brunner 2001, Protein: gapN (O57693)
Brunner 2001, Names used: GAPN; nonphosphorylating NAD+-dependent GAPN
Brunner 1998, Protein: gapN (O57693)
Brunner 1998, Names used: NAD+-dependent glyceraldehyde-3-phosphate dehydrogenase
Lorentzen 2004, Protein: gapN (O57693)
Lorentzen 2004, Names used: GAPN; non-phosphorylating glyceraldehyde-3-phosphate dehydrogenase